A biosynthetic gene cluster
Organism: Streptomyces filamentosus (NCBI taxon 67294)
Biosynthetic class: other
Locus: MG324007.1
Annotation: completeness unknown, quality questionable.

Genes, in cluster order
- bkdC2 (AVE17169.1): BkdC2. EC 2.3.1.168
- bkdB2 (AVE17168.1): BkdB2. predicted role: biosynthetic, additional; EC 1.2.4.4
- bkdA2 (AVE17167.1): BkdA2. predicted role: biosynthetic, additional; domains DXP_synthase_N; EC 1.2.4.4
- bkdR (AVE17166.1): BkdR. predicted role: regulatory

References: PMID 29411202

This cluster makes branched-chain fatty acids (MIBiG BGC0001534).

Compounds
- branched-chain fatty acids